Text mining of the figure suggests these Homo sapiens genes: EGFR, ERBB2, SRC, SP1, TF, MYC, OAT

Caption: Estrogen receptor (ER) signalling pathway. (a) Classic ER signalling leads to genomic function through estrogen ligand–receptor binding, leading to dimerization of ERs that complex with co-activators (CoA) and co-repressors and that then bind to specific DNA sites called estrogen response elements (EREs), which in turn regulate gene expression. The ER can also bind to other transcription factors, such as activation protein 1 (Ap1) and specificity protein 1 (Sp1), and functions as co-regulator to facilitate binding to serum response elements (SREs) and activate transcription. (b) The ER can also be activated through downstream events of receptor tyrosine kinases (RTKs) [epidermal growth factor receptor (EGRF), human epidermal growth factor receptor 2 (HER2, ERBB2), insulin-like growth factor receptor (IGFR)], which is sometimes called ligand-independent ER receptor activation. (c) Nongenomic functions can be mediated by ER activation inducing the assembly of protein complexes that activate signalling cascades that ultimately lead to transcription factor activation independent of ER binding to DNA. This pathway can rapidly regulate cellular processes through interaction with various signalling pathways including (d) ER–phosphoinositide 3-kinase (PI3K)–Src–focal adhesion kinase (FAK) complex that activates AKT, and (e) ER–Src–proline-, glutamate-, and leucine-rich protein 1 (PELP1) complexes that activate ERK. (Adapted with permission from Macmillan Publishers Ltd.: Musgrove and Sutherland, 2009.)
Paper: Overcoming endocrine resistance in hormone receptor–positive breast cancer. A. AlFakeeh, et al. Curr Oncol. 2018 Jun;25(Suppl 1):S18-S27. PMC6001756, F1
Pathway figure: Estrogen receptor (ER) signalling pathway
